microRNA: hsa-miR-6890-5p
Species: Homo sapiens
Database: miRTarBase
Content: experimentally tested microRNA to target interactions; genes are those of the organism named

Weak evidence from HITS-CLIP, PMID 19536157 (2):
SLC22A12, FBXO46

Weak evidence from HITS-CLIP, PMID 23313552 (2):
TBPL1 NPR1

Weak evidence from HITS-CLIP, PMID 23824327 (13):
- ATXN3 (ataxin 3)
- C6orf132 (chromosome 6 open reading frame 132)
- C6orf89 (chromosome 6 open reading frame 89)
- CLN8 (CLN8 transmembrane ER and ERGIC protein)
- CYCS (cytochrome c, somatic)
- KIAA0586 (KIAA0586)
- PAK3 (p21 (RAC1) activated kinase 3)
- SLC38A5 (solute carrier family 38 member 5)
- SMCR8 (SMCR8-C9orf72 complex subunit)
- TIAL1 (TIA1 cytotoxic granule associated RNA binding protein like 1)
- TMEM192 (transmembrane protein 192)
- TRIM56 (tripartite motif containing 56)
- ZNF878 (zinc finger protein 878)

Weak evidence from HITS-CLIP, PMID 27418678 (10):
POLL GPR155 GRIK2 AKR7A2 TMEM245 FAM241A ERVMER34-1 RAB27A APOL6 FLVCR1

Weak evidence from PAR-CLIP, PMID 20371350 (4):
CDADC1, RPP14, UGT2B4, ZRANB3

Weak evidence from PAR-CLIP, PMID 21572407 (5):
CLPP, MARCHF9, PCYT1A, PPIC, PUM2

Weak evidence from PAR-CLIP, PMID 22012620 (8):
TMF1, RAB13, COL9A2, TOMM70, ZFP14, C15orf40, CMBL, TTR

Weak evidence from PAR-CLIP, PMID 23446348 (47):
DEGS1, LYRM7, DNASE2, TRIM72, PGPEP1, GDPD1, SRPK1, TRPV2, MYPN, MAP7D1, IFNAR1, NONO, NPFFR1, PTGR2, ZNF696, ATP8B1, ZNF347, RTF1, SYNPO2L, ZKSCAN4, CACNG1, IFT38, EVX1, ZNF788P, FGB,
HNRNPUL1, NOA1, C3orf62, RSL1D1, TMEM154, SLC38A7, SLC25A45, LMOD3, GLRX, HACD4, NDUFV3, GMPS, CHAF1B, SPRING1, NUDT3, DIPK2B, COQ10B, FBXL13, MANEAL, ZNF8, GSTK1, MRPS10

Weak evidence from PAR-CLIP, PMID 23592263 (19):
ASB6, COX10, CPNE5, CYP11A1, DDX39B, DNAJC10, DUSP18, KCNH1, LMBR1L, MDM4, MUC17, PAX5, PEDS1, PEDS1-UBE2V1, PLEKHG2, TRIM28, UBE2V1, ZNF24, ZNF426

Weak evidence from PAR-CLIP, PMID 24398324 (2):
- PLCG2 (phospholipase C gamma 2)
- PFN1 (profilin 1)

Weak evidence from PAR-CLIP, PMID 26701625 (8):
- STK4 (serine/threonine kinase 4)
- FBRS (fibrosin)
- CPSF7 (cleavage and polyadenylation specific factor 7)
- RNF40 (ring finger protein 40)
- R3HDM4 (R3H domain containing 4)
- MPP2 (MAGUK p55 scaffold protein 2)
- ZCCHC3 (zinc finger CCHC-type containing 3)
- NLGN2 (neuroligin 2)

Weak evidence from PAR-CLIP, PMID 27292025 (5):
- NIPAL3 (NIPA like domain containing 3)
- UBQLN4 (ubiquilin 4)
- PPIA (peptidylprolyl isomerase A)
- G6PC3 (glucose-6-phosphatase catalytic subunit 3)
- METTL2B (methyltransferase 2B, tRNA N3-cytidine)
